ZDB-PUB-190803-12 sox1a Drer
GO-CAM causal activity model. Organism: Danio rerio.
Gene products: sox1a

Activities:
1. activity of sox1a [mutant phenotype: PMID 31373552]
   is causally upstream of or within determination of left/right symmetry [mutant phenotype: PMID 31373552]